Semustine (USAN/INN)
KEGG drug D05822

Properties
  Formula: C10H18ClN3O2
  Exact mass: 247.1088
  Mol weight: 247.72

Efficacy
  Antineoplastic, Alkylating agent

Targets
  DNA

Class
  Antineoplastic
  DG01677  Alkylating agent
  DG01724  Nitrosourea

Classification
  Anatomical Therapeutic Chemical (ATC) classification > L ANTINEOPLASTIC AND IMMUNOMODULATING AGENTS > L01 ANTINEOPLASTIC AGENTS > L01A ALKYLATING AGENTS > L01AD Nitrosoureas > L01AD03 Semustine
  Drug groups > Antineoplastic > DG01677  Alkylating agent > DG01724  Nitrosourea

Comment
  Nitrosourea
  Same as: C07640
  ATC code: L01AD03

Cross-references
  CAS: 13909-09-6
  PubChem: 47207483
  ChEBI: 6863
  LigandBox: D05822
  NIKKAJI: J8.456E
